LYPD8 (Homo sapiens): relations recorded in Comparative Toxicogenomics Database

LYPD8 is affected by benzo[a]pyrene [PMID 27901495]; paracetamol [PMID 26690555]; silicon dioxide [PMID 23806026].